MNXR122401: RXN-8619.c

Reaction: H(+) + (3R,6E)-nerolidol + O2 + NADPH = NADP(+) + but-3-en-2-one + (3E)-4,8-dimethylnona-1,3,7-triene + 2 H2O
Mass and charge balanced.
Compounds:
- H(+) (MNXM1; mnx:PROTON), H, charge 1, SMILES [H+]
- (3R,6E)-nerolidol (MNXM4176; chebi:59959), C15H26O, charge 0, SMILES C=C[C@](C)(O)CC/C=C(\C)CCC=C(C)C
- O2 (MNXM735438; chebi:15379), O2, charge 0, SMILES O=O
- NADPH (MNXM738702; chebi:57783), C21H26N7O17P3, charge -4, SMILES NC(=O)C1=CN([C@@H]2O[C@H](COP(=O)([O-])OP(=O)([O-])OC[C@H]3O[C@@H](N4C=NC5=C4N=CN=C5N)[C@H](OP(=O)([O-])[O-])[C@@H]3O)[C@@H](O)[C@H]2O)C=CC1
- NADP(+) (MNXM5; chebi:58349), C21H25N7O17P3, charge -3, SMILES NC(=O)C1=CC=C[N+]([C@@H]2O[C@H](COP(=O)([O-])OP(=O)([O-])OC[C@H]3O[C@@H](N4C=NC5=C4N=CN=C5N)[C@H](OP(=O)([O-])[O-])[C@@H]3O)[C@@H](O)[C@H]2O)=C1
- but-3-en-2-one (MNXM7139; chebi:48058), C4H6O, charge 0, SMILES C=CC(C)=O
- (3E)-4,8-dimethylnona-1,3,7-triene (MNXM9465; chebi:60158), C11H18, charge 0, SMILES C=C/C=C(\C)CCC=C(C)C
- H2O (WATER; mnx:WATER), H2O, charge 0, SMILES [H]O[H]
EC numbers: 1.14.13; 1.14.13.-

The same reaction in each source database:
- MetaCyc RXN-8619: H+ + (3R,6E)-nerolidol + NADPH + dioxygen => (3E)-4,8-dimethylnona-1,3,7-triene + but-3-en-2-one + NADP+ + 2 H2O
- ModelSEED rxn25037 (RXN-8619.c): NADPH + O2 + H+ + (3R,6E)-Nerolidol = 2 H2O + NADP + (3E)-4,8-dimethyl-1,3,7-nonatriene + 1-buten-3-one
